# ACTN2 mutation
KEGG variant 88v1, Homo sapiens
Type: Loss of function
Gene: ACTN2  actinin alpha 2

Variations:
  mutations; OmimVar: 102573

Networks:
  Cytoskeleton in muscle cells (nt06539)
  IgSF CAM signaling (nt06546)

Diseases:
  Hypertrophic cardiomyopathy (H00292)
  Dilated cardiomyopathy (H00294)
  Distal myopathy (H00594)
  Congenital myopathy (H01810)

References:
  Lindholm ME et al. Mono- and Biallelic Protein-Truncating Variants in Alpha-Actinin 2 Cause Cardiomyopathy Through Distinct Mechanisms. Circ Genom Precis Med 14:e003419 (2021) doi:10.1161/CIRCGEN.121.003419
  Lornage X et al. ACTN2 mutations cause "Multiple structured Core Disease" (MsCD). Acta Neuropathol 137:501-519 (2019) doi:10.1007/s00401-019-01963-8
